L-methionine biosynthesis via salvage pathway in Caenorhabditis elegans

Class: Amino-acid biosynthesis

Sub-pathway: S-methyl-5-thio-alpha-D-ribose 1-phosphate from S-methyl-5'-thioadenosine (phosphorylase route)
Step 1 of 1: S-methyl-5'-thioadenosine phosphorylase, gene B0228.7, UniProt Q09438, EC 2.4.2.28
  S-methyl-5'-thioadenosine + phosphate => 5-(methylsulfanyl)-alpha-D-ribose 1-phosphate + adenine [RHEA:11852]
  Location: Cytoplasm. Nucleus
  Evidence for the pathway: by sequence model

Sub-pathway: L-methionine from S-methyl-5-thio-alpha-D-ribose 1-phosphate
Step 1 of 6: Methylthioribose-1-phosphate isomerase, gene C01G10.9, UniProt Q93169, EC 5.3.1.23
  5-(methylsulfanyl)-alpha-D-ribose 1-phosphate = 5-(methylsulfanyl)-D-ribulose 1-phosphate [RHEA:19989]
  Location: Cytoplasm. Nucleus
  Evidence for the pathway: by sequence model
Step 2 of 6: Probable methylthioribulose-1-phosphate dehydratase, gene ZC373.5, UniProt Q23261, EC 4.2.1.109
  5-(methylsulfanyl)-D-ribulose 1-phosphate = 5-methylsulfanyl-2,3-dioxopentyl phosphate + H2O [RHEA:15549]
  Cofactors: Zn(2+)
  Location: Cytoplasm
  Evidence for the pathway: by sequence model
Step 3 of 6: Enolase-phosphatase E1, gene F58H1.3, UniProt Q21012, EC 3.1.3.77
  5-methylsulfanyl-2,3-dioxopentyl phosphate + H2O = 1,2-dihydroxy-5-(methylsulfanyl)pent-1-en-3-one + phosphate [RHEA:21700]
  Cofactors: Mg(2+)
  Location: Cytoplasm. Nucleus
  Function: Bifunctional enzyme that catalyzes the enolization of 2,3-diketo-5-methylthiopentyl-1-phosphate (DK-MTP-1-P) into the intermediate 2-hydroxy-3-keto-5-methylthiopentenyl-1-phosphate (HK-MTPenyl-1-P), which is then dephosphorylated to form the acireductone 1,2-dihydroxy-3-keto-5-methylthiopentene (DHK-MTPene).
  Evidence for the pathway: by sequence model
Step 4 of 6: Enolase-phosphatase E1, gene F58H1.3, UniProt Q21012, EC 3.1.3.77
  5-methylsulfanyl-2,3-dioxopentyl phosphate + H2O = 1,2-dihydroxy-5-(methylsulfanyl)pent-1-en-3-one + phosphate [RHEA:21700]
  Cofactors: Mg(2+)
  Location: Cytoplasm. Nucleus
  Evidence for the pathway: by sequence model
